NAT4 (SGD:S000004673)
Organism: Saccharomyces cerevisiae S288C
Type: Gene Ontology causal activity model

Annotated activities:
- NAT4 acts in heterochromatin formation [PMID 24068969]
Other statements:
- NAT4 (located in cytoplasm) [PMID 14562095]
- NAT4 (located in nucleus) [PMID 14562095]